Roles of PARPs in the immune response after pathogen invasion
Poly(ADP-Ribose) Polymerases in Host-Pathogen Interactions, Inflammation, and Immunity. Pamlea N. Brady, et al. Microbiol Mol Biol Rev. 2019 Mar;83(1):e00038-18. PMC6383445, F2

Roles of PARPs in the immune response after pathogen invasion. (A) Viral RNA degradation in a cell. Viral RNA is equipped with a m7G cap and a poly(A) tail at the 5′ and 3′ ends of the sequence, respectively. PARP13 has a role in this process though a binding interaction, which initiates a series of other actions. Upon binding though its N-terminal zinc finger region to the 3′ end of the viral RNA sequence (1), degradation factors are recruited. At the 3′ end, a deadenylase known as poly(A)-specific RNase (PARN) binds to PARP13, prompting the removal of the tail (2). At the 5′ end, a decapping complex formed by dcp1a and dcp2 (3) performs the removal of the m7G cap (4). A second degradation factor known as the exosome binds the zinc finger region of PARP13 through its RRP46 and RRP42 subunits (green and purple), signaling the 3′-5′ degradation process (5). In addition, PARP13 is removed from the RNA molecule (6). At the 5′ end a second exoribonuclease known as XRN1 initiates the degradation of the 5′ end of the sequence (7). This pathway results in the degradation of viral RNA from both the 5′ and 3′ ends of the sequence (8). (B) Some of the roles of other PARP family members following the infection of a host cell by a RNA virus. Following replication, PARP12 has also been shown to degrade viral RNA. In addition, the presence of viral RNA in the cytoplasm activates protein kinase RNA-activated ISGs which initiate the production of stress granules, where PARP5, -12, -13, -14, and -15 can be found. These PARPs function to modify other proteins such as the argonaute proteins, G3BP1, and TIA-1. In the cytoplasm, they also act to modify proteins by PARylation and are thought to function as scaffolds to recruit other RNA-binding proteins. (C) Immune responses following the infection of a host cell by two DNA viruses. PARP1 has been shown to posttranslationally modify Epstein-Barr nuclear antigen 1 (EBNA1) which modifies its dyad conformation. PARP1 binds to the terminal repeat sequence of Kaposi’s sarcoma herpesvirus (KSHV), resulting in the inhibition of viral replication (, , ).

Text mining of the figure suggests these Homo sapiens genes: PARN, PARP1, PARP12, PARP14, PARP15, XRN1, G3BP1
